tetrabromocinnamic acid
Mus musculus, Comparative Toxicogenomics Database, MeSH C518786

Tetrabromocinnamic acid results in increased ubiquitination of protein:
- Sort1 (PMID 25805502)

Interactions in context:
- tetrabromocinnamic acid inhibits the reaction [INS1 protein results in increased expression of SORT1 protein] (PMID 25805502)
- benzyloxycarbonylleucyl-leucyl-leucine aldehyde inhibits the reaction [tetrabromocinnamic acid results in increased degradation of SORT1 protein] (PMID 25805502)
- tetrabromocinnamic acid results in decreased expression of and results in increased degradation of SORT1 protein (PMID 25805502)
